Organism: Saccharomyces cerevisiae S288C
EC: 1.5.1.5, 3.5.4.9, 6.3.4.3
Location: Mitochondrion
General function: Involved in formate-tetrahydrofolate ligase activity
Specific function: 5,10-methylenetetrahydrofolate + NADP(+) = 5,10-methenyltetrahydrofolate + NADPH

Pathways:
glycine metabolism (PW002398); serine metabolism (PW002402); tetrahydrofolate biosynthesis (PW002417); Glyoxylate and dicarboxylate metabolism (ec00630); One carbon pool by folate (ec00670)

Reactions:
5,10-Methylene-THF + NADP => 5,10-Methenyltetrahydrofolic acid + NADPH
5,10-Methenyltetrahydrofolic acid + water => N10-Formyl-THF + hydron
N10-Formyl-THF + ADP + phosphate => Adenosine triphosphate + Formic acid + Tetrahydrofolic acid
Adenosine triphosphate + 5,6,7,8-Tetrahydrofolic acid + Formic acid => N10-Formyl-THF + phosphate + ADP
(6R)-5,10-Methenyltetrahydrofolic acid + water <=> N10-Formyl-THF + hydron
NADP + 5,10-Methylene-THF <=> (6R)-5,10-Methenyltetrahydrofolic acid + NADPH

Metabolites:
N10-Formyl-THF; Adenosine triphosphate; Tetrahydrofolic acid; 5,10-Methenyltetrahydrofolic acid; 5,10-Methylene-THF; Formic acid; NADPH; NADP; 5,6,7,8-Tetrahydrofolic acid; (6R)-5,10-Methenyltetrahydrofolic acid; 10-Formyltetrahydrofolic acid; (6R)-5,10-methylenetetrahydrofolic acid; hydron; 5,10-Methenyltetrahydrofolate; water; phosphate; ADP

Gene Ontology:
Function: ligase activity; ligase activity, forming carbon-nitrogen bonds; binding; nucleoside binding; purine nucleoside binding; adenyl nucleotide binding; adenyl ribonucleotide binding; ATP binding; formate-tetrahydrofolate ligase activity; catalytic activity
Process: cellular metabolic process; cellular aromatic compound metabolic process; folic acid and derivative metabolic process; folic acid and derivative biosynthetic process; metabolic process

References:
PMID 2836393, PMID 7813418, PMID 3528153, PMID 14562095, PMID 14562106, PMID 14576278, PMID 18407956

Protein: C-1-tetrahydrofolate synthase, mitochondrial (MIS1, YBR084W, UniProt P09440); also called C1-THF synthase, Methylenetetrahydrofolate dehydrogenase, Methenyltetrahydrofolate cyclohydrolase, Formyltetrahydrofolate synthetase